EC 4.2.3.191: cycloaraneosene synthase

Class: Lyases (EC 4.-.-.-) > Carbon-oxygen lyases (EC 4.2.-.-) > Acting on phosphates (EC 4.2.3.-)
Reaction catalysed:
- (2E,6E,10E)-geranylgeranyl diphosphate = cycloaraneosene + diphosphate
Rhea reactions: (2E,6E,10E)-geranylgeranyl diphosphate = cycloaraneosene + diphosphate (RHEA:54520)
Comments:
- Isolated from the fungus Sordaria araneosa.
- Cycloaraneosene is a precursor of the antibiotic sordarin.
Cofactors recorded on its proteins: Mg(2+) (1)
Pathways recorded on its proteins:
- Antibiotic biosynthesis (1)

Swiss-Prot proteins (1 in 1 organisms):
- Sordaria araneosa (Pleurage araneosa): sdnA (A0A1B4XBG5)
